Source: MiMeDB, the Microbial Metabolites Database

Reactions (main precursor => main product)
2-Aminoacrylic acid => Ammonia; enzyme: serine dehydratase; type: 2-aminoacrylate hydrolysis; found in 1 microbe; source KEGG; VMH
Aminoacetone => Hydrogen peroxide; type: aminoacetone:oxygen oxidoreductase (deaminating) (flavin-containing); found in 1166 microbes, among them Achromobacter xylosoxidans, Acinetobacter baumannii, Acinetobacter pittii, Arthrobacter castelli, Bacillus nealsonii, Bradyrhizobium elkanii, Bradyrhizobium japonicum, Brevibacterium casei, Brevibacterium linens, Cedecea davisae, Klebsiella aerogenes, Enterobacter asburiae, Enterobacter cancerogenus, Enterobacter cloacae, Enterobacter hormaechei, Enterobacteriaceae bacterium 9_2_54FAA, Escherichia coli, Escherichia fergusonii, Escherichia sp. 4_1_40B, Gordonia terrae, Hafnia alvei, Klebsiella pneumoniae, Klebsiella michiganensis, Klebsiella variicola, Mesorhizobium japonicum, Mycolicibacterium fortuitum, Pseudomonas nitroreducens, Raoultella planticola, Rhodococcus rhodochrous, Sulfolobus solfataricus, Trabulsiella guamensis, Yokenella regensburgei, Kluyvera ascorbata; source KEGG; VMH
Glycine => 5-Aminolevulinic acid; enzyme: aminolevulinate, delta-, synthase 1; type: 5-aminolevulinate synthase; source KEGG; VMH

Subsystem: Glycine, serine, alanine, and threonine metabolism